A compound

[Properties]
* Formula: C3H7N3O2
* Exact mass: 117.0538
* Mol weight: 117.11

[Reactions]
* L-Arginine + Glycine <=> L-Ornithine + this compound (R00565, EC 2.1.4.1)
* this compound + H2O <=> Glycine + Urea (R00775, EC 3.5.3.2)
* S-Adenosyl-L-methionine + this compound <=> S-Adenosyl-L-homocysteine + Creatine (R01883, EC 2.1.1.2)
* ATP + this compound <=> ADP + Phosphoguanidinoacetate (R02575, EC 2.7.3.1)

[Pathways]
* Glycine, serine and threonine metabolism (map00260)
* Arginine and proline metabolism (map00330)
* Metabolic pathways (map01100)

[Modules]
* Creatine pathway (M00047)

This compound is Guanidinoacetate.
KEGG compound C00581
Also called: Guanidinoacetic acid; Glycocyamine; N-Amidinoglycine; Guanidoacetic acid

[Cross-references]
* CAS: 352-97-6
* PubChem: 3860
* PDB-CCD: NMG[PDBj]
* NIKKAJI: J4.504G
